SynGO synapse annotation of Dnajb1
GO-CAM causal activity model. Organism: Rattus norvegicus.
Rationale: immuno-EM shows postsynaptic localization (Fig.8). additional evidence was added by biochemical fractionation+westernblot (Fig.4). "The synaptic localization of Hsp40 immunoreactivity in the cerebral cortex was also examined at the electron microscopic level. Postsynaptic structures but not presynaptic structures were stained (Fig. 8). PSDs were immunoreactive but rather weak compared to regions of subsynaptic web. Staining patterns of HSP70 and Hsp40 in the spine were similar." missing from Figure8 legend, but noted in Figure7 legend; "(a) and (b) Cerebral cortex, (c) and (d) cerebellum." HSP40 antibody source; PMID:1586970. Experimental description: "For immunohistochemical examination at the light microscopic level, brains from Wistar rats (males, 4 weeks old) ... "

Annotated activities:
1. activity of Dnajb1 [cell fractionation, electron microscopy, immunodetection assay, qualitative western immunoblotting: PMID 9878698]
   occurs in: postsynaptic density (part of forebrain) [PMID 9878698]
2. activity of Dnajb1 [cell fractionation, electron microscopy, immunodetection assay, qualitative western immunoblotting: PMID 9878698]
   occurs in: postsynaptic density (part of cerebellum) [PMID 9878698]
3. activity of Dnajb1 [cell fractionation, electron microscopy, immunodetection assay, qualitative western immunoblotting: PMID 9878698]
   occurs in: postsynaptic density (part of cerebral cortex) [PMID 9878698]

Gene products: Dnajb1